A biochemical reaction

Equation:
S-Sulfanylglutathione + Oxygen + H2O <=> Glutathione + Sulfite

Compounds:
H2O (C00001, H2O)
Oxygen (C00007, O2)
Glutathione (C00051, C10H17N3O6S)
Sulfite (C00094, H2SO3)
S-Sulfanylglutathione (C17267, C10H17N3O6S2)

Substrate-product pairs:
Glutathione / S-Sulfanylglutathione (RC02313)

Pathways:
Sulfur metabolism (map00920)
Metabolic pathways (map01100)
Microbial metabolism in diverse environments (map01120)

Name of this reaction: S-sulfanylglutathione:oxygen oxidoreductase
KEGG reaction R08678

Enzymes:
persulfide dioxygenase (EC 1.13.11.18)

Orthologs:
sulfur dioxygenase (ETHE1, K17725): human ETHE1; Arabidopsis GLY3

Comment:
two-step reaction (see R11946+R11947)

Cross-references:
RHEA: 12984
